Pathway: dTTP biosynthesis
Organism: Pectobacterium carotovorum subsp. carotovorum (strain PC1)

Class: Pyrimidine metabolism

Member: Thymidylate synthase, gene thyA (PC1_0907), UniProt C6DAE9, EC 2.1.1.45
  dUMP + (6R)-5,10-methylene-5,6,7,8-tetrahydrofolate = 7,8-dihydrofolate + dTMP [RHEA:12104]
  Location: Cytoplasm
  Function: Catalyzes the reductive methylation of 2'-deoxyuridine-5'-monophosphate (dUMP) to 2'-deoxythymidine-5'-monophosphate (dTMP) while utilizing 5,10-methylenetetrahydrofolate (mTHF) as the methyl donor and reductant in the reaction, yielding dihydrofolate (DHF) as a by-product. This enzymatic reaction provides an intracellular de novo source of dTMP, an essential precursor for DNA biosynthesis.
  Evidence for the pathway: by sequence model
